MNXR194339: reaction in the MetaNetX namespace

Reaction: octanoyl-AMP (MNXM1119363) + diphosphate (MNXM11) = H(+) (MNXM1) + ATP (MNXM3) + octanoate (MNXM750)
Mass and charge balanced.
Compounds:
- octanoyl-AMP (MNXM1119363; chebi:156260), C18H27N5O8P, charge -1, SMILES CCCCCCCC(=O)OP(=O)([O-])OC[C@H]1O[C@@H](N2C=NC3=C2N=CN=C3N)[C@H](O)[C@@H]1O
- diphosphate (MNXM11; chebi:33019), HO7P2, charge -3, SMILES [H]OP(=O)([O-])OP(=O)([O-])[O-]
- H(+) (MNXM1; mnx:PROTON), H, charge 1, SMILES [H+]
- ATP (MNXM3; chebi:30616), C10H12N5O13P3, charge -4, SMILES NC1=NC=NC2=C1N=CN2[C@@H]1O[C@H](COP(=O)([O-])OP(=O)([O-])OP(=O)([O-])[O-])[C@@H](O)[C@H]1O
- octanoate (MNXM750; chebi:25646), C8H15O2, charge -1, SMILES CCCCCCCC(=O)[O-]

The same reaction in each source database:
- MetaCyc RXN0-7423: octanoate + ATP + H+ => (octanoyl)adenylate + diphosphate
- Rhea 64996: octanoate + ATP + H(+) = octanoyl-AMP + diphosphate
